MNXR164875: phospholipid sn-1 acylhydrolase

Reaction: a 2-acyl-sn-glycero-3-phospho-D-myo-inositol (MNXM1400) + a fatty acid (MNXM739618) = phosphatidylinositol 40:3(1-) (MNXM730327) + H2O (WATER)
Not balanced or not checked.
Compounds:
- a 2-acyl-sn-glycero-3-phospho-D-myo-inositol (MNXM1400; chebi:64872), C10H17O12P*, charge -1, SMILES [*]C(=O)O[C@H](CO)COP(=O)([O-])O[C@@H]1[C@H](O)[C@H](O)[C@@H](O)[C@H](O)[C@H]1O
- a fatty acid (MNXM739618; metacycM:Fatty-Acids), CO2*, charge -1, SMILES [*]C(=O)[O-]
- phosphatidylinositol 40:3(1-) (MNXM730327; chebi:132692), C11H16O13P*2, charge -1, SMILES [*]C(=O)OC[C@H](COP(=O)([O-])O[C@@H]1[C@H](O)[C@H](O)[C@@H](O)[C@H](O)[C@H]1O)OC([*])=O
- H2O (WATER; mnx:WATER), H2O, charge 0, SMILES [H]O[H]
EC numbers: 3.1.1.118 (phospholipid sn-1 acylhydrolase)

The same reaction in each source database:
- MetaCyc RXN-20520: a phosphatidylinositol + H2O => a 1-lysophosphatidyl-D-myo-inositol + a fatty acid + H+
